Caption: Wall teichoic acid (WTA) and peptidoglycan synthesis begin with similar reactions. TarO catalyzes the first step in the WTA biosynthetic pathway and utilizes bactoprenol-phosphate as a substrate; MraY, a related enzyme, catalyzes an essential step in PG biosynthesis using the same carrier lipid (). The chemical structure of the natural product tunicamycin is shown; D=UDP-activated substrate.
Paper: Synthetic lethal compound combinations reveal a fundamental connection between wall teichoic acid and peptidoglycan biosyntheses in Staphylococcus aureus. Jennifer Campbell, et al. ACS Chem Biol. ;6(1):106-116. PMC3025082, Figure 1
Pathway figure: Wall teichoic acid (WTA) and peptidoglycan synthesis begin with similar reactions
